Carbofuran
Oryctolagus cuniculus, Comparative Toxicogenomics Database, MeSH D002235

Effects on cell and tissue processes:
- Carbofuran results in increased negative regulation of flagellated sperm motility, in Spermatozoa (PMID 8847449)
